Regulon: DVUA0100 regulon
Species: Desulfovibrio vulgaris Hildenborough
Database: RegPrecise 3
Regulator family: Fis
Regulator locus tag: DVUA0100
Regulog: DVUA0100 - Desulfovibrionales
Regulator type: Transcription factor
Regulation mode: activator
Size: 34 genes in 3 operons
Method: comparative genomics reconstruction; positions are relative to the first gene's start codon

Regulated operons:
Operon null
  Sites: GCCAACAGCATGGGC at -300 (score 4.5); GCCAACGCTATTGGC at -277 (score 5.2)
  null
Operon DVUA0106-DVUA0105-null-null-sctV-invX-escT-flhB-flrC-null-DVUA0099
  Sites: GCCAACATCGTTGCC at -549 (score 5.4); GGCAGTGTTGTTGGC at -517 (score 4.5); TGCAACGTTGTTGCT at -227 (score 4.3)
  DVUA0106: Type III secretion outermembrane contact sensing protein (YopN,Yop4b,LcrE) / Type III secretion outermembrane negative regulator of secretion (TyeA)
  DVUA0105: Type III secretion chaperone SycN
  null: hypothetical protein
  null: Chaperone protein YscY (Yop proteins translocation protein Y)
  sctV (DVUA0104): Type III secretion inner membrane channel protein (LcrD,HrcV,EscV,SsaV)
  invX (DVUA0103): Type III secretion inner membrane protein (YscS,homologous to flagellar export components)
  escT (DVUA0102): Type III secretion inner membrane protein (YscT,HrcT,SpaR,EscT,EpaR1,homologous to flagellar export components)
  flhB (DVUA0101): Type III secretion inner membrane protein (YscU,SpaS,EscU,HrcU,SsaU, homologous to flagellar export components)
  flrC (DVUA0100): transcriptional regulator containing GAF, AAA-type ATPase, and DNA binding domains
  null: hypothetical protein
  DVUA0099: protein serine/threonine phosphatase
Operon null-DVUA0109-DVUA0110-DVUA0111-null-yscC-DVUA0113-DVUA0114-DVUA0115-DVUA0116-null-escJ-null-sctL-sctN-null-DVUA0120-DVUA0121-yscR-DVUA0123-rsbW-slt
  Sites: GCCAACAACACTGCC at -204 (score 4.5); GGCAACGATGTTGGC at -172 (score 5.4)
  null: hypothetical protein
  DVUA0109: Type III secretion chaperone protein for YopD (SycD)
  DVUA0110: Type III secretion host injection protein (YopB)
  DVUA0111: Type III secretion host injection and negative regulator protein (YopD)
  null: Tir chaperone family protein
  yscC (DVUA0112): Type III secretion outermembrane pore forming protein (YscC,MxiD,HrcC, InvG)
  DVUA0113: Type III secretion inner membrane protein (YscD,homologous to flagellar export components)
  DVUA0114: hypothetical protein
  DVUA0115: Type III secretion system protein, YscF family
  DVUA0116: hypothetical protein
  null: hypothetical protein
  escJ (DVUA0117): Type III secretion bridge between inner and outermembrane lipoprotein (YscJ,HrcJ,EscJ, PscJ)
  null: hypothetical protein
  sctL (DVUA0118): Type III secretion cytoplasmic protein (YscL)
  sctN (DVUA0119): Type III secretion cytoplasmic ATP synthase (EC 3.6.3.14, YscN,SpaL,MxiB,HrcN,EscN)
  null: Type III secretion spans bacterial envelope protein (YscO)
  DVUA0120: HpaP protein; Type III secretion protein (YscP)
  DVUA0121: Type III secretion inner membrane protein (YscQ,homologous to flagellar export components)
  yscR (DVUA0122): Type III secretion inner membrane protein (YscR,SpaR,HrcR,EscR,homologous to flagellar export components)
  DVUA0123: anti-sigma F factor antagonist (spoIIAA-2); anti sigma b factor antagonist RsbV
  rsbW (DVUA0124): putative anti-sigma regulatory factor, serine/threonine protein kinase
  slt (DVUA0125): transglycosylase, SLT family
